Cflar (MGI:MGI:1336166)
Organism: Mus musculus
Type: Gene Ontology causal activity model

Annotated activities:
- Cflar acts causally upstream of or within negative regulation of necroptotic process [genetic interaction: PMID 21368763, PMID 22675671]
- Cflar acts causally upstream of or within negative regulation of extrinsic apoptotic signaling pathway [genetic interaction: PMID 22675671]
- Cflar acts causally upstream of or within negative regulation of extrinsic apoptotic signaling pathway via death domain receptors [sequence orthology: PMID 26582200]
- Cflar acts causally upstream of or within response to bacterium [expression pattern: PMID 23012479]
- Cflar acts causally upstream of or within obsolete negative regulation of cysteine-type endopeptidase activity [mutant phenotype: PMID 16263940]
- Cflar acts causally upstream of or within negative regulation of apoptotic process [mutant phenotype: PMID 16263940]
- Cflar has peptidase activator activity; input Casp8 [direct assay: PMID 21368763]
- Cflar has protein binding; input Casp8 [physical interaction: PMID 21368763]
Other statements:
- Cflar (located in cytoplasm (part of primordial germ cell; part of germ cell of testis)) [direct assay: PMID 16263940]